Pathway: L-isoleucine biosynthesis
Organism: Petrotoga mobilis (strain DSM 10674 / SJ95)

Class: Amino-acid biosynthesis

Sub-pathway: L-isoleucine from 2-oxobutanoate
Step 2 of 4: Ketol-acid reductoisomerase (NADP(+)), gene ilvC (Pmob_1590), UniProt A9BGP6, EC 1.1.1.86
  (2R)-2,3-dihydroxy-3-methylbutanoate + NADP(+) = (2S)-2-acetolactate + NADPH + H(+) [RHEA:22068]
  (2R,3R)-2,3-dihydroxy-3-methylpentanoate + NADP(+) = (S)-2-ethyl-2-hydroxy-3-oxobutanoate + NADPH + H(+) [RHEA:13493]
  Cofactors: Mg(2+)
  Evidence for the pathway: by sequence model
